Pathway figure: Molecular hydrogen regulates gene expression by modifying the free radical chain reaction-dependent generation of oxidized phospholipid mediators
Paper: Molecular hydrogen regulates gene expression by modifying the free radical chain reaction-dependent generation of oxidized phospholipid mediators. Katsuya Iuchi, et al. Sci Rep. 2016;6:18971. PMC4704061, F6
Possible Homo sapiens genes, matched automatically to the figure's text: NFATC3, NFATC4, TNF, MT-CO1, NFATC1, NFAT5, NFATC2

Caption: When free radical chain oxidation generates oxidized phospholipid mediators, Ca2+signaling is induced, followed by the activation of calcineurin and subsequent induction of the NFAT pathway. On the other hand, H2 modifies the production of oxidized phospholipids by modulating free radical chain reactions. The putative oxidized phospholipids appear to function as antagonists and lead to a decline in Ca2+signaling.
